Protein: Ifih1 (interferon induced with helicase C domain 1)
Species: Mus musculus
Database: PhosphoSitePlus regulatory sites
Protein type: Apoptosis; EC 3.6.4.13; Helicase
UniProt: Q8R5F7

Modified sites with a known effect (1):
- R822 dimethylation: AMVQARGrARADEST | function: molecular association, regulation | other binding: RNA (disrupted) | note: inhibition of inteferon production | PMID 37639603
